# Deleted entry
EC 4.4.1.12
Class: Lyases > Carbon-sulfur lyases > Carbon-sulfur lyases (only sub-subclass identified to date)

Comment
Deleted entry: sulfoacetaldehyde lyase. Activity due to EC 2.3.3.15, sulfoacetaldehyde acetyltransferase

History
EC 4.4.1.12 created 1976, deleted 2003
